Hypothetical signalling pathway showing that dysfunctional TGFB network signalling regulates tissue fibrosis and may play a role in this PCOS-specific insulin resistance and its limited response to exercise training
Exercise and insulin resistance in PCOS: muscle insulin signalling and fibrosis. N K Stepto, et al. Endocr Connect. 2020 Apr;9(4):346-359. PMC7219141, F6

Hypothetical signalling pathway showing that dysfunctional TGFβ network signalling regulates tissue fibrosis and may play a role in this PCOS-specific insulin resistance and its limited response to exercise training.

Possible Homo sapiens genes, matched automatically to the figure's text: LAP, IRS1, IRS2, SMAD7, MTOR, DCN
